# tripartite motif family-like protein 2
KEGG ortholog K12039
Symbol: TRIML2

Genes in model organisms:
* Homo sapiens (human): TRIML2
